Organism: Homo sapiens

Regulation collected from pathway and interaction resources:
- ESR1 (Estrogen receptor) activates (majority of sources) or inhibits [this gene product] [SPIKE, Wang; PMID 9418891]
- Signalling regulators without a cited paper, each activates [this gene product]: CHUK [PhosphoPoint, Wang]; NCOA3 [Wang]
- Transcription factors without a cited paper, each regulates transcription of [this gene product]: ESR1 [HOCOMOCO, JASPAR, KEGG, PAZAR, RegNetwork, TRED, DoRothEA confidence A]; ESR2 [HOCOMOCO, JASPAR, KEGG, ReMap, RegNetwork, TRED, DoRothEA confidence A]
- Transcription factors without a cited paper, each induces transcription of [this gene product]: ESR1+NCOA1, ESR1+NCOA2, ESR1+NCOA3, ESR2+NCOA1, ESR2+NCOA2, ESR2+NCOA3 [KEGG-MEDICUS]

Intercellular roles and location: intracellular, receptor, transmembrane

Target: EBAG9
Identifier: O00559
Protein name: Receptor-binding cancer antigen expressed on SiSo cells